A KEGG ortholog group

Pathways
* Apoptosis - fly (map04214)
* Apoptosis - multiple species (map04215)

This ortholog is cell death protein Grim.
KEGG ortholog K20018
Symbol: GRIM

Genes in model organisms
* Drosophila melanogaster (fruit fly): grim

References
* Chen P et al. grim, a novel cell death gene in Drosophila. Genes Dev 10:1773-82 (1996) PMID:8698237
